PARD3: pathway-derived functional interactions
Reactome functional interaction network. Organism: Homo sapiens.

- PARD3 is functionally linked, without direction, to [same complex, shared input] F11R, FKBP1A, RPS27A, SMURF1, TGFB1, TGFBR1, TGFBR2, UBA52, UBB, UBC.
- PARD3 is functionally linked, without direction, to [same complex] ARHGEF18, CGN, PARD6A, PARD6B, PARD6G, PRKCI, PRKCZ, RHOA.